KEGG pathway: Fatty acid biosynthesis

58 reactions in ModelSEED biochemistry, ordered through shared intermediates.

1. rxn00533 | Acetyl-CoA:carbon-dioxide ligase (ADP-forming) | ATP + Acetyl-CoA + H2CO3 <=> ADP + Phosphate + H+ + Malonyl-CoA | EC 6.4.1.2; dG'0 -2.0 +/- 0.4 kcal/mol (eQuilibrator)
2. rxn05322 | Butyryl-[acyl-carrier protein]:malonyl-CoA C-acyltransferase(decarboxylating, oxoacyl- and enoyl-reducing) | NAD + Butyryl-ACP <=> NADH + 2 H+ + But-2-enoyl-[acyl-carrier protein] | EC 1.3.1.9, 2.3.1.86
3. rxn05323 | Tetradecanoyl-[acyl-carrier protein]:malonyl-CoA C-acyltransferase(decarboxylating, oxoacyl- and enoyl-reducing) | NAD + Myristoyl-ACP <=> NADH + 2 H+ + (2E)-Tetradecenoyl-[acp] | EC 1.3.1.9, 2.3.1.86
4. rxn05324 | Dodecanoyl-[acyl-carrier protein]:malonyl-CoA C-acyltransferase(decarboxylating, oxoacyl- and enoyl-reducing) | NAD + Dodecanoyl-ACP <=> NADH + 2 H+ + (2E)-Dodecenoyl-[acp] | EC 1.3.1.9, 2.3.1.86
5. rxn05325 | Octanoyl-[acyl-carrier protein]:malonyl-CoA C-acyltransferase(decarboxylating, oxoacyl- and enoyl-reducing) | NAD + Octanoyl-ACP <=> NADH + H+ + (2E)-Octenoyl-[acp] | EC 1.3.1.9, 2.3.1.86
6. rxn05326 | Hexanoyl-[acyl-carrier protein]:malonyl-CoA C-acyltransferase(decarboxylating, oxoacyl- and enoyl-reducing) | NAD + Hexanoyl-ACP <=> NADH + H+ + (2E)-Hexenoyl-[acp] | EC 1.3.1.9, 2.3.1.86
7. rxn05327 | Decanoyl-[acyl-carrier protein]:malonyl-CoA C-acyltransferase(decarboxylating, oxoacyl- and enoyl-reducing) | NAD + Decanoyl-ACP <=> NADH + 2 H+ + (2E)-Decenoyl-[acp] | EC 1.3.1.9, 2.3.1.86
8. rxn07455 | decenoyl-[acyl-carrier-protein] delta2-trans-delta3-cis-isomerase | (2E)-Decenoyl-[acp] <=> cis-3-Decenoyl-[acyl-carrier protein] | EC 5.3.3.14
9. rxn40450 | unnamed reaction | cis-3-Decenoyl-[acyl-carrier protein] <=> n-7 Unsaturated acyl-[acyl-carrier protein]
10. rxn05328 | Hexadecanoyl-[acyl-carrier protein]:malonyl-CoA C-acyltransferase(decarboxylating, oxoacyl- and enoyl-reducing) | NAD + hexadecanoyl-acp <=> NADH + H+ + (2E)-Hexadecenoyl-[acp] | EC 1.3.1.9, 2.3.1.86
11. rxn05329 | (3R)-3-Hydroxybutanoyl-[acyl-carrier-protein] hydro-lyase | (R)-3-Hydroxybutanoyl-[acyl-carrier protein] <=> H2O + But-2-enoyl-[acyl-carrier protein] | EC 4.2.1.58
12. rxn05330 | (3R)-3-Hydroxybutanoyl-[acyl-carrier-protein] hydro-lyase | D-3-Hydroxyhexanoyl-[acp] <=> H2O + (2E)-Hexenoyl-[acp] | EC 2.3.1.85, 2.3.1.86, 4.2.1.58, 4.2.1.59
13. rxn05331 | (3R)-3-Hydroxybutanoyl-[acyl-carrier-protein] hydro-lyase | D-3-Hydroxydodecanoyl-[acp] <=> H2O + (2E)-Dodecenoyl-[acp] | EC 2.3.1.85, 2.3.1.86, 4.2.1.58, 4.2.1.59, 4.2.1.60, 4.2.1.61
14. rxn05332 | (3R)-3-Hydroxypalmitoyl-[acyl-carrier-protein] hydro-lyase | 2 H+ + R-3-hydroxypalmitoyl-acyl-carrierprotein- <=> H2O + (2E)-Hexadecenoyl-[acp] | EC 2.3.1.85, 2.3.1.86, 4.2.1.61
15. rxn05333 | (3R)-3-Hydroxybutanoyl-[acyl-carrier-protein] hydro-lyase | (R)-3-Hydroxydecanoyl-[acyl-carrier protein] <=> H2O + H+ + (2E)-Decenoyl-[acp] | EC 2.3.1.85, 2.3.1.86, 4.2.1.58, 4.2.1.60, 4.2.1.61
16. rxn05334 | (3R)-3-Hydroxybutanoyl-[acyl-carrier-protein] hydro-lyase | (R)-3-Hydroxyoctanoyl-[acyl-carrier protein] <=> H2O + (2E)-Octenoyl-[acp] | EC 2.3.1.85, 2.3.1.86, 4.2.1.58, 4.2.1.59, 4.2.1.61
17. rxn05335 | (3R)-3-Hydroxypalmitoyl-[acyl-carrier-protein] hydro-lyase | HMA <=> H2O + (2E)-Tetradecenoyl-[acp] | EC 2.3.1.85, 2.3.1.86, 4.2.1.59, 4.2.1.61
18. rxn05336 | (3R)-3-Hydroxypalmitoyl-[acyl-carrier-protein]:NADP+ oxidoreductase | NADP + 2 H+ + R-3-hydroxypalmitoyl-acyl-carrierprotein- <=> NADPH + 3-oxohexadecanoyl-acp | EC 1.1.1.100, 2.3.1.85, 2.3.1.86
19. rxn05337 | (3R)-3-Hydroxyhexanoyl-[acyl-carrier-protein]:NADP+ oxidoreductase | NADP + D-3-Hydroxyhexanoyl-[acp] <=> NADPH + 3-Oxohexanoyl-[acp] | EC 1.1.1.100, 2.3.1.85, 2.3.1.86
20. rxn05338 | (3R)-3-Hydroxydecanoyl-[acyl-carrier-protein]:NADP+ oxidoreductase | NADP + (R)-3-Hydroxydecanoyl-[acyl-carrier protein] <=> NADPH + H+ + 3-oxodecanoyl-acp | EC 1.1.1.100, 2.3.1.85, 2.3.1.86
21. rxn05339 | (3R)-3-Hydroxybutanoyl-[acyl-carrier protein]:NADP+ oxidoreductase | NADP + (R)-3-Hydroxybutanoyl-[acyl-carrier protein] <=> NADPH + Acetoacetyl-ACP | EC 1.1.1.100, 2.3.1.85, 2.3.1.86
22. rxn05340 | (3R)-3-Hydroxydodecanoyl-[acyl-carrier-protein]:NADP+ oxidoreductase | NADP + D-3-Hydroxydodecanoyl-[acp] <=> NADPH + 3-oxododecanoyl-acp | EC 1.1.1.100, 2.3.1.85, 2.3.1.86
23. rxn05341 | (3R)-3-Hydroxyoctanoyl-[acyl-carrier-protein]:NADP+ oxidoreductase | NADP + (R)-3-Hydroxyoctanoyl-[acyl-carrier protein] <=> NADPH + H+ + 3-oxooctanoyl-acp | EC 1.1.1.100, 2.3.1.85, 2.3.1.86
24. rxn05342 | (3R)-3-Hydroxytetradecanoyl-[acyl-carrier-protein]:NADP+ oxidoreductase | NADP + HMA <=> NADPH + 3-oxotetradecanoyl-acp | EC 1.1.1.100, 2.3.1.85, 2.3.1.86
25. rxn05349 | acetyl-CoA:[acyl-carrier-protein] S-acetyltransferase | Acetyl-CoA + ACP <=> CoA + Acetyl-ACP | EC 2.3.1.179, 2.3.1.180, 2.3.1.38, 2.3.1.85, 2.3.1.86
26. rxn05347 | Acyl-[acyl-carrier-protein]:malonyl-[acyl-carrier-protein] C-acyltransferase (decarboxylating) | Malonyl-acyl-carrierprotein- + Acetyl-ACP <=> CO2 + Acetoacetyl-ACP + ACP | EC 2.3.1.179, 2.3.1.180, 2.3.1.41, 2.3.1.85, 2.3.1.86
27. rxn05351 | Tetradecanoyl-[acyl-carrier protein]:malonyl-CoA C-acyltransferase(decarboxylating, oxoacyl- and enoyl-reducing and thioester-hydrolysing) | NADP + Myristoyl-ACP <=> NADPH + 2 H+ + (2E)-Tetradecenoyl-[acp] | EC 1.3.1.10, 2.3.1.85
28. rxn05352 | Octanoyl-[acyl-carrier protein]:malonyl-CoA C-acyltransferase(decarboxylating, oxoacyl- and enoyl-reducing and thioester-hydrolysing) | NADP + Octanoyl-ACP <=> NADPH + H+ + (2E)-Octenoyl-[acp] | EC 1.3.1.10, 1.3.1.39, 2.3.1.85
29. rxn05353 | Butyryl-[acyl-carrier protein]:malonyl-CoA C-acyltransferase(decarboxylating, oxoacyl- and enoyl-reducing and thioester-hydrolysing) | NADP + Butyryl-ACP <=> NADPH + 2 H+ + But-2-enoyl-[acyl-carrier protein] | EC 1.3.1.10
30. rxn05354 | Hexadecanoyl-[acyl-carrier protein:malonyl-CoA C-acyltransferase(decarboxylating, oxoacyl- and enoyl-reducing and thioester-hydrolysing) | NADP + hexadecanoyl-acp <=> NADPH + H+ + (2E)-Hexadecenoyl-[acp] | EC 1.3.1.10, 2.3.1.85
31. rxn05355 | Dodecanoyl-[acyl-carrier protein]: malonyl-CoA C-acyltransferase(decarboxylating, oxoacyl- and enoyl-reducing and thioester-hydrolysing) | NADP + Dodecanoyl-ACP <=> NADPH + 2 H+ + (2E)-Dodecenoyl-[acp] | EC 1.3.1.10, 1.3.1.39, 2.3.1.85, 2.3.1.86
32. rxn05356 | Decanoyl-[acyl-carrier protein]:malonyl-CoA C-acyltransferase(decarboxylating, oxoacyl- and enoyl-reducing and thioester-hydrolysing) | NADP + Decanoyl-ACP <=> NADPH + 2 H+ + (2E)-Decenoyl-[acp] | EC 1.3.1.10, 2.3.1.85
33. rxn05357 | Hexanoyl-[acyl-carrier protein]:oxoacyl- and enoyl-reducing and thioester-hydrolysing) | NADP + Hexanoyl-ACP <=> NADPH + H+ + (2E)-Hexenoyl-[acp] | EC 1.3.1.10, 1.3.1.39, 2.3.1.85
34. rxn05458 | [Acyl-carrier-protein] acetyltransferase | CoA + H+ + hexadecanoyl-acp <=> Palmitoyl-CoA + ACP
35. rxn00947 | Palmitate:CoA ligase (AMP-forming) | ATP + CoA + Palmitate <=> PPi + AMP + Palmitoyl-CoA | EC 6.2.1.3; dG'0 -3.2 +/- 1.6 kcal/mol (dGPredictor)
36. rxn05465 | Malonyl-CoA:[acyl-carrier-protein] S-malonyltransferase | H+ + Malonyl-CoA + ACP <=> CoA + Malonyl-acyl-carrierprotein- | EC 2.3.1.39, 2.3.1.85, 2.3.1.86
37. rxn05343 | Octanoyl-[acyl-carrier protein]:malonyl-[acyl-carrier-protein] C-acyltransferase (decarboxylating) | Octanoyl-ACP + Malonyl-acyl-carrierprotein- <=> CO2 + 3-oxodecanoyl-acp + ACP | EC 2.3.1.179, 2.3.1.180, 2.3.1.41, 2.3.1.85, 2.3.1.86
38. rxn06033 | Oleoyl-[acyl-carrier protein] hydrolase | H2O + hexadecanoyl-acp <=> Palmitate + ACP | EC 2.3.1.85, 3.1.2.14
39. rxn06556 | Dodecanoyl-[acyl-carrier-protein] hydrolase | H2O + Dodecanoyl-ACP <=> H+ + ddca + ACP | EC 3.1.2.14, 3.1.2.21
40. rxn08433 | R08158 | H2O + Decanoyl-ACP <=> H+ + Decanoate + ACP | EC 3.1.2.-, 3.1.2.14
41. rxn08434 | R08159 | H2O + Myristoyl-ACP <=> H+ + Myristic acid + ACP | EC 3.1.2.14
42. rxn08438 | R08157 | H2O + Octanoyl-ACP <=> H+ + octanoate + ACP | EC 3.1.2.-, 3.1.2.14
43. rxn09456 | R08163 | H2O + Octadecanoyl-ACP <=> ocdca + ACP | EC 3.1.2.14
44. rxn12017 | R08161 | O2 + hexadecanoyl-acp + AH2 <=> 2 H2O + A + hexadecenoyl-[acyl-carrier protein] | EC 1.14.19.2
45. rxn11699 | R08162 | H2O + hexadecenoyl-[acyl-carrier protein] <=> H+ + Palmitoleic acid + ACP | EC 3.1.2.-, 3.1.2.14
46. rxn05344 | Tetradecanoyl-[acyl-carrier protein]:malonyl-[acyl-carrier-protein] C-acyltransferase (decarboxylating) | Myristoyl-ACP + Malonyl-acyl-carrierprotein- <=> CO2 + 3-oxohexadecanoyl-acp + ACP | EC 2.3.1.179, 2.3.1.180, 2.3.1.41, 2.3.1.85, 2.3.1.86
47. rxn05345 | dodecanoyl-[acyl-carrier-protein]:malonyl-[acyl-carrier-protein] C-acyltransferase (decarboxylating) | Dodecanoyl-ACP + Malonyl-acyl-carrierprotein- <=> CO2 + 3-oxotetradecanoyl-acp + ACP | EC 2.3.1.179, 2.3.1.180, 2.3.1.41, 2.3.1.85, 2.3.1.86
48. rxn05346 | butyryl-[acyl-carrier protein]:malonyl-[acyl-carrier-protein] C-acyltransferase (decarboxylating) | Butyryl-ACP + Malonyl-acyl-carrierprotein- <=> CO2 + 3-Oxohexanoyl-[acp] + ACP | EC 2.3.1.179, 2.3.1.180, 2.3.1.41, 2.3.1.85, 2.3.1.86
49. rxn05348 | Decanoyl-[acyl-carrier protein]:malonyl-[acyl-carrier-protein] C-acyltransferase (decarboxylating) | Decanoyl-ACP + Malonyl-acyl-carrierprotein- <=> CO2 + 3-oxododecanoyl-acp + ACP | EC 2.3.1.179, 2.3.1.180, 2.3.1.41, 2.3.1.85, 2.3.1.86
50. rxn05350 | hexanoyl-[acyl-carrier protein]:malonyl-[acyl-carrier-protein] C-acyltransferase (decarboxylating) | H+ + Hexanoyl-ACP + Malonyl-acyl-carrierprotein- <=> CO2 + 3-oxooctanoyl-acp + ACP | EC 2.3.1.179, 2.3.1.180, 2.3.1.41, 2.3.1.85, 2.3.1.86
51. rxn06251 | Oleoyl-[acyl-carrier-protein] hydrolase | H2O + Octadecenoyl-ACP <=> Oleate + ACP | EC 3.1.2.14
52. rxn06369 | Acyl-[acyl-carrier-protein],hydrogen-donor:oxygen oxidoreductase | O2 + AH2 + Stearoyl-[acyl-carrier protein] <=> 2 H2O + 3 H+ + A + Octadecenoyl-ACP | EC 1.14.19.2
53. rxn07576 | R07762 | H+ + hexadecanoyl-acp + Malonyl-acyl-carrierprotein- <=> CO2 + ACP + 3-Oxostearoyl-[acp] | EC 2.3.1.-, 2.3.1.179, 2.3.1.41
54. rxn07577 | R07763 | NADPH + H+ + 3-Oxostearoyl-[acp] <=> NADP + 3-Hydroxystearoyl-[acp] | EC 1.1.1.100
55. rxn07578 | R07764 | 3-Hydroxystearoyl-[acp] <=> H2O + (2E)-Octadecenoyl-[acp] | EC 4.2.1.-
56. rxn07579 | R07765 | NADH + (2E)-Octadecenoyl-[acp] <=> NAD + Stearoyl-[acyl-carrier protein] | EC 1.3.1.-, 1.3.1.9
57. rxn11700 | rxn11700 | H2O + Stearoyl-[acyl-carrier protein] <=> ocdca + ACP | EC 3.1.2.14
58. rxn08766 | FabH | Acetyl-CoA + Malonyl-acyl-carrierprotein- <=> CoA + CO2 + Acetoacetyl-ACP | EC 2.3.1.180